Pathway: tRNA-queuosine biosynthesis
Organism: Solibacter usitatus (strain Ellin6076)

Class: tRNA modification

Member: S-adenosylmethionine:tRNA ribosyltransferase-isomerase, gene queA (Acid_6354), UniProt Q01SU0, EC 2.4.99.17
  7-aminomethyl-7-carbaguanosine(34) in tRNA + S-adenosyl-L-methionine = epoxyqueuosine(34) in tRNA + adenine + L-methionine + 2 H(+) [RHEA:32155]
  Location: Cytoplasm
  Evidence for the pathway: by sequence model
Member: Queuine tRNA-ribosyltransferase, gene tgt (Acid_1276), UniProt Q029K6, EC 2.4.2.29
  7-aminomethyl-7-carbaguanine + guanosine(34) in tRNA = 7-aminomethyl-7-carbaguanosine(34) in tRNA + guanine [RHEA:24104]
  Cofactors: Zn(2+)
  Function: Catalyzes the base-exchange of a guanine (G) residue with the queuine precursor 7-aminomethyl-7-deazaguanine (PreQ1) at position 34 (anticodon wobble position) in tRNAs with GU(N) anticodons (tRNA-Asp, -Asn, -His and -Tyr). Catalysis occurs through a double-displacement mechanism. The nucleophile active site attacks the C1' of nucleotide 34 to detach the guanine base from the RNA, forming a covalent enzyme-RNA intermediate. The proton acceptor active site deprotonates the incoming PreQ1, allowing a nucleophilic attack on the C1' of the ribose to form the product. After dissociation, two additional enzymatic reactions on the tRNA convert PreQ1 to queuine (Q), resulting in the hypermodified nucleoside queuosine (7-(((4,5-cis-dihydroxy-2-cyclopenten-1-yl)amino)methyl)-7-deazaguanosine).
  Evidence for the pathway: by sequence model
